KLB: pathway-derived functional interactions
Reactome functional interaction network. Organism: Homo sapiens.

- KLB acts on [activation, catalysis] HRAS, KRAS, NRAS.
- KLB acts on [catalysis, same complex, shared input] RPS27A, UBA52, UBB, UBC.
- KLB acts on and is acted on by [catalysis, same complex, shared input] FGF19, FGF23, FGFR4, FRS2.
- KLB acts on and is acted on by [catalysis, shared input] FGF1, FGF16, FGF17, FGF18, FGF2, FGF20, FGF4, FGF6, FGF8, FGF9.
- KLB is acted on by [activation] IL1RAP, IL1RL1, IL33, IRAK1, IRAK4, MYD88, TRAF6.
- KLB is acted on by [catalysis] MAPK1, MAPK3.
- KLB is functionally linked, without direction, to [same complex, shared input] CBL, FGFR3, FRS3, GAB1, GRB2, PIK3CA, PIK3R1, PLCG1, PTPN11, SHC1, SOS1.
- KLB is functionally linked, without direction, to [same complex] PIK3CB, PIK3R2.